inositol-1,4-bisphosphate 1-phosphatase
Rhea reaction RHEA:15553

Enzyme classification: EC 3.1.3.57, inositol-1,4-bisphosphate 1-phosphatase
Equation: 1D-myo-inositol 1,4-bisphosphate + H2O = 1D-myo-inositol 4-phosphate + phosphate
Left side:
- 1D-myo-inositol 1,4-bisphosphate [1D-myo-inositol 1,4-bisphosphate(4−)]: CHEBI:58282; formula C6H10O12P2, charge -4; SMILES O=P([O-])([O-])O[C@H]1[C@H](O)[C@@H](O)[C@H](OP(=O)([O-])[O-])[C@@H](O)[C@H]1O
- H2O [water]: CHEBI:15377; formula H2O, charge 0; SMILES O
Right side:
- 1D-myo-inositol 4-phosphate [1D-myo-inositol 4-phosphate(2−)]: CHEBI:58469; formula C6H11O9P, charge -2; SMILES O=P([O-])([O-])O[C@H]1[C@H](O)[C@@H](O)[C@H](O)[C@H](O)[C@@H]1O
- phosphate [hydrogenphosphate]: CHEBI:43474; formula HO4P, charge -2; SMILES O=P([O-])([O-])O
Reaction SMILES (left to right): O=P([O-])([O-])O[C@H]1[C@H](O)[C@@H](O)[C@H](OP(=O)([O-])[O-])[C@@H](O)[C@H]1O.[H]O[H]>>O=P([O-])([O-])O[C@H]1[C@H](O)[C@@H](O)[C@H](O)[C@H](O)[C@@H]1O.O=P([O-])([O-])O
Status: approved, chemically balanced.
Gene Ontology function: GO:0004441 inositol-1,4-bisphosphate 1-phosphatase activity
Cross-references: MetaCyc 3.1.3.57-RXN; Reactome R-HSA-1855208.4; KEGG R03393

Enzymes curated in Swiss-Prot (16 proteins, 8 organisms):
- Arabidopsis thaliana (Mouse-ear cress): SAL2, 3',5'-bisphosphate nucleotidase 2 (O49623; physiological direction left-to-right; experimental; PMID:10205895); SAL1, 3'(2'),5'-bisphosphate nucleotidase 1 (Q42546; physiological direction left-to-right; experimental; PMID:8721754); SAL4, Probable 3'(2'),5'-bisphosphate nucleotidase 4 (Q84VY5; physiological direction left-to-right; by similarity); SAL3, Probable 3'(2'),5'-bisphosphate nucleotidase 3 (Q8GY63; physiological direction left-to-right; by similarity)
- Bos taurus (Bovine): INPP1, Inositol polyphosphate 1-phosphatase (P21327; physiological direction left-to-right; experimental; PMID:8107142); BPNT1, 3'(2'),5'-bisphosphate nucleotidase 1 (Q3ZCK3; physiological direction left-to-right; by similarity)
- Entamoeba histolytica (strain ATCC 30459 / HM-1:IMSS / ABRM): EHI_193350, 3',5'-bisphosphate nucleotidase (C4M4T9; experimental; PMID:25004978); EHI_179820, Inositol polyphosphate 1-phosphatase (C4M633; experimental; PMID:25372691)
- Homo sapiens (Human): BPNT1, 3'(2'),5'-bisphosphate nucleotidase 1 (O95861; physiological direction left-to-right; experimental; PMID:10675562); INPP1, Inositol polyphosphate 1-phosphatase (P49441; physiological direction left-to-right; experimental; PMID:8390685)
- Mus musculus (Mouse): Inpp1, Inositol polyphosphate 1-phosphatase (P49442; physiological direction left-to-right; by similarity); Bpnt1, 3'(2'),5'-bisphosphate nucleotidase 1 (Q9Z0S1; physiological direction left-to-right; experimental; PMID:10224133)
- Rattus norvegicus (Rat): Bpnt1, 3'(2'),5'-bisphosphate nucleotidase 1 (Q9Z1N4; physiological direction left-to-right; experimental; PMID:10347153)
- Schizosaccharomyces pombe (strain 972 / ATCC 24843) (Fission yeast): tol1, 3'(2'),5'-bisphosphate nucleotidase (O94505; physiological direction left-to-right; experimental; PMID:10850973)
- Dictyostelium discoideum (Social amoeba): DDB_G0268652, 3'(2'),5'-bisphosphate nucleotidase (Q55F34; physiological direction left-to-right; by similarity); bpnt1, 3'(2'),5'-bisphosphate nucleotidase 1 (Q869K3; physiological direction left-to-right; by similarity)

Literature: PMID:7947723, PMID:2824473, PMID:8107142, PMID:11812139, PMID:6309146, PMID:3029066
